N(1)-(5-phospho-beta-D-ribosyl)glycinamide(1-)
Type: small molecule
Organism: Homo sapiens
Identifier: CHEBI:143788

Curated causal relations that act on it:
- GART (Trifunctional purine biosynthetic protein adenosine-3) up-regulates the quantity of N(1)-(5-phospho-beta-D-ribosyl)glycinamide(1-) (small molecule) by chemical modification.
  Evidence (PMID 34283828; Homo sapiens): In humans, GART [phosphoribosylglycinamide formyltransferase (EC 2.1.2.2) / phosphoribosylglycinamide synthetase (EC 6.3.4.13) / phosphoribosylaminoimidazole synthetase (EC 6.3.3.1)] is a trifunctional protein which catalyzes the second, third, and fifth reactions of the ten step de novo purine synthesis (DNPS) pathway. The second step of DNPS is conversion of phosphoribosylamine (5-PRA) to glycineamide ribonucleotide (GAR).
- 5-phospho-beta-D-ribosylaminium(1-) (small molecule) up-regulates the quantity of N(1)-(5-phospho-beta-D-ribosyl)glycinamide(1-) (small molecule) as its precursor.
  Evidence (PMID 34283828; Homo sapiens): In humans, GART [phosphoribosylglycinamide formyltransferase (EC 2.1.2.2) / phosphoribosylglycinamide synthetase (EC 6.3.4.13) / phosphoribosylaminoimidazole synthetase (EC 6.3.3.1)] is a trifunctional protein which catalyzes the second, third, and fifth reactions of the ten step de novo purine synthesis (DNPS) pathway. The second step of DNPS is conversion of phosphoribosylamine (5-PRA) to glycineamide ribonucleotide (GAR).
- glycine (small molecule) up-regulates the quantity of N(1)-(5-phospho-beta-D-ribosyl)glycinamide(1-) (small molecule) as its precursor.
  Evidence (PMID 34283828; Homo sapiens): In humans, GART [phosphoribosylglycinamide formyltransferase (EC 2.1.2.2) / phosphoribosylglycinamide synthetase (EC 6.3.4.13) / phosphoribosylaminoimidazole synthetase (EC 6.3.3.1)] is a trifunctional protein which catalyzes the second, third, and fifth reactions of the ten step de novo purine synthesis (DNPS) pathway. The second step of DNPS is conversion of phosphoribosylamine (5-PRA) to glycineamide ribonucleotide (GAR).
- GART (Trifunctional purine biosynthetic protein adenosine-3) down-regulates the quantity of N(1)-(5-phospho-beta-D-ribosyl)glycinamide(1-) (small molecule) by chemical modification.
  Evidence (PMID 34283828; Homo sapiens): In humans, GART [phosphoribosylglycinamide formyltransferase (EC 2.1.2.2) / phosphoribosylglycinamide synthetase (EC 6.3.4.13) / phosphoribosylaminoimidazole synthetase (EC 6.3.3.1)] is a trifunctional protein which catalyzes the second, third, and fifth reactions of the ten step de novo purine synthesis (DNPS) pathway. The second step of DNPS is conversion of phosphoribosylamine (5-PRA) to glycineamide ribonucleotide (GAR).